Relations of Homo sapiens SNORA71C in Comparative Toxicogenomics Database, through Pathway Commons

SNORA71C is affected by bisphenol A [PMID 29275510]; rifampicin [PMID 24552687]; sunitinib [PMID 31533062]; versicolorin A [PMID 32106047].